GTF2B
Type: protein
Organism: Homo sapiens
Identifier: Q00403
Protein name: Transcription initiation factor IIB

Targets:
- GTF2B up-regulates the activity of FOXF2 by binding. PMID 9722567
- GTF2B up-regulates the activity of TFIIF (complex) by relocalization. PMID 27096372